MNXR96271: Clostridium ljungdahlii biomass objective function (iAF1xxx) - WT - with 46.666 GAM estimate

Reaction: 0.286968 diphosphate [side 1] + 46.666 ADP [side 1] + 46.661751 phosphate [side 1] = BIOMASS [side 1] + 4.5e-05 NADH [side 1] + 0.043698 UTP [side 1] + 0.000223 (6R)-5,10-methylene-5,6,7,8-tetrahydrofolate [side 1] + 0.000223 (6R)-10-formyltetrahydrofolate [side 1] + 0.065225 GTP [side 1] + 0.040484 CTP [side 1] + 0.000223 (6S)-5,6,7,8-tetrahydrofolate [side 1] + 0.000279 acetyl-CoA [side 1] + 0.000223 adenosylcob(III)alamin [side 1] + 0.385133 L-alanine [side 1] + 3.1e-05 malonyl-CoA [side 1] + 0.337781 L-leucine [side 1] + 0.071028 L-histidine [side 1] + 0.180728 L-asparagine [side 1] + 0.000807 Three disacharide linked murein units (tetrapeptide crosslinked tetrapeptide (A2pm->D-ala) & tetrapeptide corsslinked tetrapeptide (A2pm->D-ala)) (middle of chain) [side 2] + 0.165733 L-proline [side 1] + 0.005098 Ca(2+) [side 1] + 0.000223 S-adenosyl-L-methionine [side 1] + 0.000223 (6S)-5-methyl-5,6,7,8-tetrahydrofolate [side 1] + 0.000223 FAD [side 1] + 0.257282 L-lysine [side 1] + 0.180728 L-aspartate [side 1] + 5.5e-05 undecaprenyl diphosphate [side 1] + 0.013822 Fe(2+) [side 1] + 0.190199 L-threonine [side 1] + 0.015433 Glycerol teichoic acid (n=25), unlinked, D-ala (specific CL) [side 1] + 0.000223 pyridoxal 5'-phosphate [side 1] + 0.317261 L-valine [side 1] + 0.00707 Phosphatidylethanolamine (dioctadec-11-enoyl, n-C18:1) [side 1] + 0.000677 Mn(2+) [side 1] + 0.000223 thiamine diphosphate [side 1] + 0.000223 riboflavin [side 1] + 0.029167 dATP [side 1] + 0.459319 glycine [side 1] + 2e-06 biotin [side 1] + 0.120861 1,2-dihexadecanoyl-sn-glycero-3-phosphoethanolamine [side 1] + 0.000223 chorismate [side 1] + 0.013104 dGTP [side 1] + 0.013104 dCTP [side 1] + 0.197302 L-glutamine [side 1] + 0.029167 dTTP [side 1] + 46.719016 ATP [side 1] + 0.004248 sulfate [side 1] + 0.000112 NADP(+) [side 1] + 0.008496 Mg(2+) [side 1] + 7e-06 molybdate [side 1] + 0.000167 CoA [side 1] + 0.217821 L-isoleucine [side 1] + 0.000333 Zn(2+) [side 1] + 0.012745 NH4(+) [side 1] + 0.000694 Cu(2+) [side 1] + 0.001696 Phosphatidylglycerol (dioctadec-11-enoyl, n-C18:1) [side 1] + 0.000316 Ni(2+) [side 1] + 0.040045 Phosphatidylethanolamine (ditetradecanoyl, n-C14:0) [side 1] + 0.029005 dipalmitoyl phosphatidylglycerol [side 1] + 0.005098 chloride [side 1] + 0.011798 Cardiolipin (tetrahexadec-9-enoyl, n-C16:1) [side 1] + 0.000471 Cardiolipin (tetraoctadec-11-enoyl, n-C18:1) [side 1] + 0.008057 Cardiolipin (tetrahexadecanoyl, n-C16:0) [side 1] + 0.00961 Phosphatidylglycerol (ditetradecanoyl, n-C14:0) [side 1] + 0.161787 L-serine [side 1] + 0.006538 two disacharide linked murein units, tetrapeptide crosslinked tetrapeptide (A2pm->D-ala) (middle of chain) [side 2] + 0.068661 L-cysteine [side 1] + 0.000335 NADPH [side 1] + 0.115224 L-methionine [side 1] + 0.221767 L-arginine [side 1] + 0.176979 Phosphatidylethanolamine (dihexadec-9enoyl, n-C16:1) [side 1] + 0.042474 Phosphatidylglycerol (dihexadec-9-enoyl, n-C16:1) [side 1] + 0.002669 Cardiolipin (tetratetradecanoyl, n-C14:0) [side 1] + 0.006457 Two linked disacharide tetrapeptide murein units (uncrosslinked, middle of chain) [side 2] + 0.197302 L-glutamate [side 1] + 0.042617 L-tryptophan [side 1] + 0.1389 L-phenylalanine [side 1] + 0.103386 L-tyrosine [side 1] + 0.001787 NAD(+) [side 1] + 2.5e-05 Co(2+) [side 1] + 0.191179 K(+) [side 1] + 42.656029 H2O [side 1]
Not balanced or not checked. Transport between compartments.
Compounds:
- diphosphate (MNXM11; chebi:33019), HO7P2, charge -3, SMILES [H]OP(=O)([O-])OP(=O)([O-])[O-]
- ADP (MNXM40333; chebi:456216), C10H12N5O10P2, charge -3, SMILES NC1=NC=NC2=C1N=CN2[C@@H]1O[C@H](COP(=O)([O-])OP(=O)([O-])[O-])[C@@H](O)[C@H]1O
- phosphate (MNXM9; chebi:43474), HO4P, charge -2, SMILES [H]OP(=O)([O-])[O-]
- BIOMASS (BIOMASS; mnx:BIOMASS)
- NADH (MNXM10; chebi:57945), C21H27N7O14P2, charge -2, SMILES NC(=O)C1=CN([C@@H]2O[C@H](COP(=O)([O-])OP(=O)([O-])OC[C@H]3O[C@@H](N4C=NC5=C4N=CN=C5N)[C@H](O)[C@@H]3O)[C@@H](O)[C@H]2O)C=CC1
- UTP (MNXM1101474; chebi:46398), C9H11N2O15P3, charge -4, SMILES O=C1C=CN([C@@H]2O[C@H](COP(=O)([O-])OP(=O)([O-])OP(=O)([O-])[O-])[C@@H](O)[C@H]2O)C(=O)N1
- (6R)-5,10-methylene-5,6,7,8-tetrahydrofolate (MNXM1102150; chebi:15636), C20H21N7O6, charge -2, SMILES NC1=NC2=C(C(=O)N1)N1CN(C3=CC=C(C(=O)N[C@@H](CCC(=O)[O-])C(=O)[O-])C=C3)C[C@H]1CN2
- (6R)-10-formyltetrahydrofolate (MNXM1102376; chebi:195366), C20H21N7O7, charge -2, SMILES NC1=NC2=C(N[C@@H](CN(C=O)C3=CC=C(C(=O)N[C@@H](CCC(=O)[O-])C(=O)[O-])C=C3)CN2)C(=O)N1
- GTP (MNXM1103553; chebi:37565), C10H12N5O14P3, charge -4, SMILES NC1=NC2=C(N=CN2[C@@H]2O[C@H](COP(=O)([O-])OP(=O)([O-])OP(=O)([O-])[O-])[C@@H](O)[C@H]2O)C(=O)N1
- CTP (MNXM1103718; chebi:37563), C9H12N3O14P3, charge -4, SMILES NC1=NC(=O)N([C@@H]2O[C@H](COP(=O)([O-])OP(=O)([O-])OP(=O)([O-])[O-])[C@@H](O)[C@H]2O)C=C1
- (6S)-5,6,7,8-tetrahydrofolate (MNXM1103936; chebi:57453), C19H21N7O6, charge -2, SMILES NC1=NC2=C(N[C@@H](CNC3=CC=C(C(=O)N[C@@H](CCC(=O)[O-])C(=O)[O-])C=C3)CN2)C(=O)N1
- acetyl-CoA (MNXM1104266; chebi:57288), C23H34N7O17P3S, charge -4, SMILES CC(=O)SCCNC(=O)CCNC(=O)[C@H](O)C(C)(C)COP(=O)([O-])OP(=O)([O-])OC[C@H]1O[C@@H](N2C=NC3=C2N=CN=C3N)[C@H](O)[C@@H]1OP(=O)([O-])[O-]
- adenosylcob(III)alamin (MNXM1104551; chebi:18408), C72H100CoN18O17P, charge 0, SMILES CC1=CC2=C(C=C1C)[N+]1=CN2[C@H]2O[C@H](CO)[C@@H](OP(=O)([O-])O[C@H](C)CNC(=O)CC[C@@]3(C)C4=C(C)C5=[N+]6C(=CC7=[N+]8C(=C(C)C9=[N+]%10[C@@](C)([C@@H]([C@@H]3CC(N)=O)N4[Co-3]168%10C[C@H]1O[C@@H](N3C=NC4=C3N=CN=C4N)[C@H](O)[C@@H]1O)[C@@](C)(CC(N)=O)[C@@H]9CCC(N)=O)[C@@](C)(CC(N)=O)[C@@H]7CCC(N)=O)C(C)(C)[C@@H]5CCC(N)=O)[C@H]2O
- L-alanine (MNXM1105732; chebi:57972), C3H7NO2, charge 0, SMILES C[C@H]([NH3+])C(=O)[O-]
- malonyl-CoA (MNXM1106093; chebi:57384), C24H33N7O19P3S, charge -5, SMILES CC(C)(COP(=O)([O-])OP(=O)([O-])OC[C@H]1O[C@@H](N2C=NC3=C2N=CN=C3N)[C@H](O)[C@@H]1OP(=O)([O-])[O-])[C@@H](O)C(=O)NCCC(=O)NCCSC(=O)CC(=O)[O-]
- L-leucine (MNXM1106761; chebi:57427), C6H13NO2, charge 0, SMILES CC(C)C[C@H]([NH3+])C(=O)[O-]
- L-histidine (MNXM1107769; chebi:57595), C6H9N3O2, charge 0, SMILES [NH3+][C@@H](CC1=CNC=N1)C(=O)[O-]
- L-asparagine (MNXM1107821; chebi:58048), C4H8N2O3, charge 0, SMILES NC(=O)C[C@H]([NH3+])C(=O)[O-]
- Three disacharide linked murein units (tetrapeptide crosslinked tetrapeptide (A2pm->D-ala) & tetrapeptide corsslinked tetrapeptide (A2pm->D-ala)) (middle of chain) (MNXM1107894; biggM:murein4px4px4p), C111H167N21O58, charge -6, SMILES CC(=O)NC1=COC(CO)C2OC3OC(CO)C(OC4OC(CO)C5OC6OC(CO)C(OC7OC(CO)C(OC8OC(CO)C(O)C(O)C8NC(C)=O)C(OC(C)C(=O)NC(C)C(=O)NC(CCC(=O)[O-])C(=O)NC(CCCC([NH3+])C(=O)[O-])C(=O)NC(C)C(=O)NC(C(=O)[O-])CCCC(NC(=O)C(CCC(=O)[O-])NC(=O)C(C)NC(=O)C(C)OC5C4NC(C)=O)C(=O)NC(C)C(=O)NC(C(=O)[O-])CCCC(C(=O)NC(C)C(=O)[O-])NC(=O)C(CCC(=O)[O-])NC(=O)C(C)NC(=O)C(C)OC12)C7NC(C)=O)C(O)C6NC(C)=O)C(O)C3NC(C)=O
- L-proline (MNXM114; chebi:60039), C5H9NO2, charge 0, SMILES O=C([O-])[C@@H]1CCC[NH2+]1
- Ca(2+) (MNXM128; chebi:29108), Ca, charge 2, SMILES [Ca+2]
- S-adenosyl-L-methionine (MNXM1363767; chebi:59789), C15H23N6O5S, charge 1, SMILES C[S+](CC[C@H]([NH3+])C(=O)[O-])C[C@H]1O[C@@H](N2C=NC3=C2N=CN=C3N)[C@H](O)[C@@H]1O
- (6S)-5-methyl-5,6,7,8-tetrahydrofolate (MNXM1363963; chebi:18608), C20H23N7O6, charge -2, SMILES CN1C2=C(N=C(N)NC2=O)NC[C@@H]1CNC1=CC=C(C(=O)N[C@@H](CCC(=O)[O-])C(=O)[O-])C=C1
- FAD (MNXM1364149; chebi:57692), C27H33N9O15P2, charge 0, SMILES CC1=CC2=C(C=C1C)N(C[C@H](O)[C@H](O)[C@H](O)COP(=O)(O)OP(=O)(O)OC[C@H]1O[C@@H](N3C=NC4=C3N=CN=C4N)[C@H](O)[C@@H]1O)C1=NC(=O)NC(=O)C1=N2
- L-lysine (MNXM1364268; chebi:32551), C6H15N2O2, charge 1, SMILES [NH3+]CCCC[C@H]([NH3+])C(=O)[O-]
- L-aspartate (MNXM1364497; chebi:29991), C4H6NO4, charge -1, SMILES [NH3+][C@@H](CC(=O)[O-])C(=O)[O-]
- undecaprenyl diphosphate (MNXM1364680; chebi:53042), C55H92O7P2, charge 0, SMILES CC(C)=CCCC(C)=CCCC(C)=CCCC(C)=CCCC(C)=CCCC(C)=CCCC(C)=CCCC(C)=CCCC(C)=CCCC(C)=CCCC(C)=CCOP(=O)(O)OP(=O)(O)O
- Fe(2+) (MNXM1370983; chebi:29033), Fe, charge 2, SMILES [Fe+2]
- L-threonine (MNXM142; chebi:57926), C4H9NO3, charge 0, SMILES C[C@@H](O)[C@H]([NH3+])C(=O)[O-]
- Glycerol teichoic acid (n=25), unlinked, D-ala (specific CL) (MNXM148269; biggM:teca_CL)
- pyridoxal 5'-phosphate (MNXM161; chebi:597326), C8H8NO6P, charge -2, SMILES CC1=C(O)C(C=O)=C(COP(=O)([O-])[O-])C=N1
- L-valine (MNXM199; chebi:57762), C5H11NO2, charge 0, SMILES CC(C)[C@H]([NH3+])C(=O)[O-]
- Phosphatidylethanolamine (dioctadec-11-enoyl, n-C18:1) (MNXM2150; biggM:pe181), C41H78NO8P, charge 0, SMILES CCCCCCC=CCCCCCCCCCC(=O)OCC(COP(=O)([O-])OCC[NH3+])OC(=O)CCCCCCCCCC=CCCCCCC
- Mn(2+) (MNXM2255; chebi:29035), Mn, charge 2, SMILES [Mn+2]
- thiamine diphosphate (MNXM256; chebi:58937), C12H16N4O7P2S, charge -2, SMILES CC1=NC(N)=C(C[N+]2=CSC(CCOP(=O)([O-])OP(=O)([O-])[O-])=C2C)C=N1
- riboflavin (MNXM270; chebi:57986), C17H19N4O6, charge -1, SMILES CC1=C(C)C=C2C(=C1)N=C1C(=O)[N-]C(=O)N=C1N2C[C@H](O)[C@H](O)[C@H](O)CO
- dATP (MNXM286; chebi:61404), C10H12N5O12P3, charge -4, SMILES NC1=NC=NC2=C1N=CN2[C@H]1C[C@H](O)[C@@H](COP(=O)([O-])OP(=O)([O-])OP(=O)([O-])[O-])O1
- glycine (MNXM29; chebi:57305), C2H5NO2, charge 0, SMILES [NH3+]CC(=O)[O-]
- biotin (MNXM304; chebi:57586), C10H15N2O3S, charge -1, SMILES O=C([O-])CCCC[C@@H]1SC[C@@H]2NC(=O)N[C@@H]21
- 1,2-dihexadecanoyl-sn-glycero-3-phosphoethanolamine (MNXM32178; chebi:73005), C37H74NO8P, charge 0, SMILES CCCCCCCCCCCCCCCC(=O)OC[C@H](COP(=O)([O-])OCC[NH3+])OC(=O)CCCCCCCCCCCCCCC
- chorismate (MNXM337; chebi:29748), C10H8O6, charge -2, SMILES C=C(O[C@@H]1C=C(C(=O)[O-])C=C[C@H]1O)C(=O)[O-]
- dGTP (MNXM344; chebi:61429), C10H12N5O13P3, charge -4, SMILES NC1=NC2=C(N=CN2[C@H]2C[C@H](O)[C@@H](COP(=O)([O-])OP(=O)([O-])OP(=O)([O-])[O-])O2)C(=O)N1
- dCTP (MNXM360; chebi:61481), C9H12N3O13P3, charge -4, SMILES NC1=NC(=O)N([C@H]2C[C@H](O)[C@@H](COP(=O)([O-])OP(=O)([O-])OP(=O)([O-])[O-])O2)C=C1
- L-glutamine (MNXM37; chebi:58359), C5H10N2O3, charge 0, SMILES NC(=O)CC[C@H]([NH3+])C(=O)[O-]
- dTTP (MNXM394; chebi:37568), C10H13N2O14P3, charge -4, SMILES CC1=CN([C@H]2C[C@H](O)[C@@H](COP(=O)([O-])OP(=O)([O-])OP(=O)([O-])[O-])O2)C(=O)NC1=O
- ATP (MNXM3; chebi:30616), C10H12N5O13P3, charge -4, SMILES NC1=NC=NC2=C1N=CN2[C@@H]1O[C@H](COP(=O)([O-])OP(=O)([O-])OP(=O)([O-])[O-])[C@@H](O)[C@H]1O
- sulfate (MNXM58; chebi:16189), O4S, charge -2, SMILES O=S(=O)([O-])[O-]
- NADP(+) (MNXM5; chebi:58349), C21H25N7O17P3, charge -3, SMILES NC(=O)C1=CC=C[N+]([C@@H]2O[C@H](COP(=O)([O-])OP(=O)([O-])OC[C@H]3O[C@@H](N4C=NC5=C4N=CN=C5N)[C@H](OP(=O)([O-])[O-])[C@@H]3O)[C@@H](O)[C@H]2O)=C1
- Mg(2+) (MNXM653; chebi:18420), Mg, charge 2, SMILES [Mg+2]
- molybdate (MNXM726092; chebi:36264), MoO4, charge -2, SMILES O=[Mo](=O)([O-])[O-]
- CoA (MNXM727276; chebi:57287), C21H32N7O16P3S, charge -4, SMILES CC(C)(COP(=O)([O-])OP(=O)([O-])OC[C@H]1O[C@@H](N2C=NC3=C2N=CN=C3N)[C@H](O)[C@@H]1OP(=O)([O-])[O-])[C@@H](O)C(=O)NCCC(=O)NCCS
- L-isoleucine (MNXM728337; chebi:58045), C6H13NO2, charge 0, SMILES CC[C@H](C)[C@H]([NH3+])C(=O)[O-]
- Zn(2+) (MNXM729215; chebi:29105), Zn, charge 2, SMILES [Zn+2]
- NH4(+) (MNXM729302; chebi:28938), H4N, charge 1, SMILES [H][N+]([H])([H])[H]
- Cu(2+) (MNXM731166; chebi:29036), Cu, charge 2, SMILES [Cu+2]
- Phosphatidylglycerol (dioctadec-11-enoyl, n-C18:1) (MNXM731815; biggM:pg181), C42H78O10P, charge -1, SMILES CCCCCCC=CCCCCCCCCCC(=O)OCC(COP(=O)([O-])OCC(O)CO)OC(=O)CCCCCCCCCC=CCCCCCC
- Ni(2+) (MNXM731950; chebi:49786), Ni, charge 2, SMILES [Ni+2]
- Phosphatidylethanolamine (ditetradecanoyl, n-C14:0) (MNXM733473; biggM:pe140), C33H66NO8P, charge 0, SMILES CCCCCCCCCCCCCC(=O)OCC(COP(=O)([O-])OCC[NH3+])OC(=O)CCCCCCCCCCCCC
- dipalmitoyl phosphatidylglycerol (MNXM734041; chebi:60724), C38H75O10P, charge 0, SMILES CCCCCCCCCCCCCCCC(=O)OCC(COP(=O)(O)OCC(O)CO)OC(=O)CCCCCCCCCCCCCCC
- chloride (MNXM735978; chebi:17996), Cl, charge -1, SMILES [Cl-]
- Cardiolipin (tetrahexadec-9-enoyl, n-C16:1) (MNXM736306; biggM:clpn161), C73H132O17P2, charge -2, SMILES CCCCCCC=CCCCCCCCC(=O)OCC(COP(=O)([O-])OCC(O)COP(=O)([O-])OCC(COC(=O)CCCCCCCC=CCCCCCC)OC(=O)CCCCCCCC=CCCCCCC)OC(=O)CCCCCCCC=CCCCCCC
- Cardiolipin (tetraoctadec-11-enoyl, n-C18:1) (MNXM736311; biggM:clpn181), C81H148O17P2, charge -2, SMILES CCCCCCC=CCCCCCCCCCC(=O)OCC(COP(=O)([O-])OCC(O)COP(=O)([O-])OCC(COC(=O)CCCCCCCCCC=CCCCCCC)OC(=O)CCCCCCCCCC=CCCCCCC)OC(=O)CCCCCCCCCC=CCCCCCC
- Cardiolipin (tetrahexadecanoyl, n-C16:0) (MNXM736425; biggM:clpn160), C73H140O17P2, charge -2, SMILES CCCCCCCCCCCCCCCC(=O)OCC(COP(=O)([O-])OCC(O)COP(=O)([O-])OCC(COC(=O)CCCCCCCCCCCCCCC)OC(=O)CCCCCCCCCCCCCCC)OC(=O)CCCCCCCCCCCCCCC
- Phosphatidylglycerol (ditetradecanoyl, n-C14:0) (MNXM737417; biggM:pg140), C34H66O10P, charge -1, SMILES CCCCCCCCCCCCCC(=O)OCC(COP(=O)([O-])OCC(O)CO)OC(=O)CCCCCCCCCCCCC
- L-serine (MNXM737787; chebi:33384), C3H7NO3, charge 0, SMILES [NH3+][C@@H](CO)C(=O)[O-]
- two disacharide linked murein units, tetrapeptide crosslinked tetrapeptide (A2pm->D-ala) (middle of chain) (MNXM737824; metacycM:CPD0-2270), C74H111N14O39, charge -5, SMILES CC(=O)NC1=COC(CO)C2OC3OC(CO)C(OC4OC(CO)C(OC5OC(CO)C(O)C(O)C5NC(C)=O)C(OC(C)C(=O)NC(C)C(=O)NC(CCC(=O)[O-])C(=O)NC(CCCC(N)C(=O)[O-])C(=O)NC(C)C(=O)NC(C(=O)[O-])CCCC(C(=O)NC(C)C(=O)[O-])NC(=O)C(CCC(=O)[O-])NC(=O)C(C)NC(=O)C(C)OC12)C4NC(C)=O)C(O)C3NC(C)=O
- L-cysteine (MNXM738068; chebi:35235), C3H7NO2S, charge 0, SMILES [NH3+][C@@H](CS)C(=O)[O-]
- NADPH (MNXM738702; chebi:57783), C21H26N7O17P3, charge -4, SMILES NC(=O)C1=CN([C@@H]2O[C@H](COP(=O)([O-])OP(=O)([O-])OC[C@H]3O[C@@H](N4C=NC5=C4N=CN=C5N)[C@H](OP(=O)([O-])[O-])[C@@H]3O)[C@@H](O)[C@H]2O)C=CC1
- L-methionine (MNXM738804; chebi:57844), C5H11NO2S, charge 0, SMILES CSCC[C@H]([NH3+])C(=O)[O-]
- L-arginine (MNXM739527; chebi:32682), C6H15N4O2, charge 1, SMILES NC(=[NH2+])NCCC[C@H]([NH3+])C(=O)[O-]
- Phosphatidylethanolamine (dihexadec-9enoyl, n-C16:1) (MNXM739592; biggM:pe161), C37H70NO8P, charge 0, SMILES CCCCCCC=CCCCCCCCC(=O)OCC(COP(=O)([O-])OCC[NH3+])OC(=O)CCCCCCCC=CCCCCCC
- Phosphatidylglycerol (dihexadec-9-enoyl, n-C16:1) (MNXM739991; biggM:pg161), C38H70O10P, charge -1, SMILES CCCCCCC=CCCCCCCCC(=O)OCC(COP(=O)([O-])OCC(O)CO)OC(=O)CCCCCCCC=CCCCCCC
- Cardiolipin (tetratetradecanoyl, n-C14:0) (MNXM740794; biggM:clpn140), C65H124O17P2, charge -2, SMILES CCCCCCCCCCCCCC(=O)OCC(COP(=O)([O-])OCC(O)COP(=O)([O-])OCC(COC(=O)CCCCCCCCCCCCC)OC(=O)CCCCCCCCCCCCC)OC(=O)CCCCCCCCCCCCC
- Two linked disacharide tetrapeptide murein units (uncrosslinked, middle of chain) (MNXM741019; biggM:murein4p4p), C74H114N14O40, charge -4, SMILES CC(=O)NC1=COC(CO)C(OC2OC(CO)C(OC3OC(CO)C(OC4OC(CO)C(O)C(O)C4NC(C)=O)C(OC(C)C(=O)NC(C)C(=O)NC(CCC(=O)[O-])C(=O)NC(CCCC([NH3+])C(=O)[O-])C(=O)NC(C)C(=O)[O-])C3NC(C)=O)C(O)C2NC(C)=O)C1OC(C)C(=O)NC(C)C(=O)NC(CCC(=O)[O-])C(=O)NC(CCCC([NH3+])C(=O)[O-])C(=O)NC(C)C(=O)[O-]
- L-glutamate (MNXM741173; chebi:29985), C5H8NO4, charge -1, SMILES [NH3+][C@@H](CCC(=O)[O-])C(=O)[O-]
- L-tryptophan (MNXM741553; chebi:57912), C11H12N2O2, charge 0, SMILES [NH3+][C@@H](CC1=CNC2=C1C=CC=C2)C(=O)[O-]
- L-phenylalanine (MNXM741664; chebi:58095), C9H11NO2, charge 0, SMILES [NH3+][C@@H](CC1=CC=CC=C1)C(=O)[O-]
- L-tyrosine (MNXM76; chebi:58315), C9H11NO3, charge 0, SMILES [NH3+][C@@H](CC1=CC=C(O)C=C1)C(=O)[O-]
- NAD(+) (MNXM8; chebi:57540), C21H26N7O14P2, charge -1, SMILES NC(=O)C1=CC=C[N+]([C@@H]2O[C@H](COP(=O)([O-])OP(=O)([O-])OC[C@H]3O[C@@H](N4C=NC5=C4N=CN=C5N)[C@H](O)[C@@H]3O)[C@@H](O)[C@H]2O)=C1
- Co(2+) (MNXM90960; chebi:48828), Co, charge 2, SMILES [Co+2]
- K(+) (MNXM95; chebi:29103), K, charge 1, SMILES [K+]
- H2O (WATER; mnx:WATER), H2O, charge 0, SMILES [H]O[H]

The same reaction in each source database:
- BiGG BIOMASS_Cl_DSM_WT_46p666M1 (Clostridium ljungdahlii biomass objective function (iAF1xxx) - WT - with 46.666 GAM estimate): 46.666 ADP C10H12N5O10P2 [cytosol] + 46.666 H+ [cytosol] + 46.661751 Phosphate [cytosol] + 0.286968 Diphosphate [cytosol] = BIOMASS [cytosol] + 0.000223 10-Formyltetrahydrofolate [cytosol] + 0.000223 5-Methyltetrahydrofolate [cytosol] + 0.000279 Acetyl-CoA [cytosol] + 0.000223 Adenosylcobalamin [cytosol] + 0.385133 L-Alanine [cytosol] + 0.000223 S-Adenosyl-L-methionine [cytosol] + 0.221767 L-Arginine [cytosol] + 0.180728 L-Asparagine [cytosol] + 0.180728 L-Aspartate [cytosol] + 46.719016 ATP C10H12N5O13P3 [cytosol] + 2e-06 Biotin [cytosol] + 0.005098 Calcium [cytosol] + 0.000223 Chorismate [cytosol] + 0.005098 Chloride [cytosol] + 0.000167 Coenzyme A [cytosol] + 2.5e-05 Co2+ [cytosol] + 0.040484 CTP C9H12N3O14P3 [cytosol] + 0.000694 Copper [cytosol] + 0.068661 L-Cysteine [cytosol] + 0.029167 DATP C10H12N5O12P3 [cytosol] + 0.013104 DCTP C9H12N3O13P3 [cytosol] + 0.013104 DGTP C10H12N5O13P3 [cytosol] + 0.029167 DTTP C10H13N2O14P3 [cytosol] + 0.000223 Flavin adenine dinucleotide oxidized [cytosol] + 0.013822 Fe2+ mitochondria [cytosol] + 0.197302 L-Glutamine [cytosol] + 0.197302 L-Glutamate [cytosol] + 0.459319 Glycine [cytosol] + 0.065225 GTP C10H12N5O14P3 [cytosol] + 42.656029 H2O H2O [cytosol] + 0.071028 L-Histidine [cytosol] + 0.217821 L-Isoleucine [cytosol] + 0.191179 Potassium [cytosol] + 0.337781 L-Leucine [cytosol] + 0.257282 L-Lysine [cytosol] + 3.1e-05 Malonyl CoA C24H33N7O19P3S [cytosol] + 0.115224 L-Methionine [cytosol] + 0.008496 Magnesium [cytosol] + 0.000223 5,10-Methylenetetrahydrofolate [cytosol] + 0.000677 Manganese [cytosol] + 7e-06 Molybdate [cytosol] + 0.001787 Nicotinamide adenine dinucleotide [cytosol] + 4.5e-05 Nicotinamide adenine dinucleotide - reduced [cytosol] + 0.000112 Nicotinamide adenine dinucleotide phosphate [cytosol] + 0.000335 Nicotinamide adenine dinucleotide phosphate - reduced [cytosol] + 0.012745 Ammonium [cytosol] + 0.000316 Nickel [cytosol] + 0.040045 Phosphatidylethanolamine (ditetradecanoyl, n-C14:0) [cytosol] + 0.120861 Phosphatidylethanolamine (dihexadecanoyl, n-C16:0) [cytosol] + 0.176979 Phosphatidylethanolamine (dihexadec-9enoyl, n-C16:1) [cytosol] + 0.00707 Phosphatidylethanolamine (dioctadec-11-enoyl, n-C18:1) [cytosol] + 0.00961 Phosphatidylglycerol (ditetradecanoyl, n-C14:0) [cytosol] + 0.029005 Phosphatidylglycerol (dihexadecanoyl, n-C16:0) [cytosol] + 0.042474 Phosphatidylglycerol (dihexadec-9-enoyl, n-C16:1) [cytosol] + 0.001696 Phosphatidylglycerol (dioctadec-11-enoyl, n-C18:1) [cytosol] + 0.1389 L-Phenylalanine [cytosol] + 0.165733 L-Proline [cytosol] + 0.000223 Pyridoxal 5'-phosphate [cytosol] + 0.000223 Riboflavin C17H20N4O6 [cytosol] + 0.161787 L-Serine [cytosol] + 0.004248 Sulfate [cytosol] + 0.000223 5,6,7,8-Tetrahydrofolate [cytosol] + 0.000223 Thiamine diphosphate [cytosol] + 0.190199 L-Threonine [cytosol] + 0.042617 L-Tryptophan [cytosol] + 0.103386 L-Tyrosine [cytosol] + 5.5e-05 Undecaprenyl diphosphate [cytosol] + 0.043698 UTP C9H11N2O15P3 [cytosol] + 0.317261 L-Valine [cytosol] + 0.000333 Zinc [cytosol] + 0.002669 Cardiolipin (tetratetradecanoyl, n-C14:0) [cytosol] + 0.008057 Cardiolipin (tetrahexadecanoyl, n-C16:0) [cytosol] + 0.011798 Cardiolipin (tetrahexadec-9-enoyl, n-C16:1) [cytosol] + 0.000471 Cardiolipin (tetraoctadec-11-enoyl, n-C18:1) [cytosol] + 0.015433 Glycerol teichoic acid (n=25), unlinked, D-ala (specific CL) [cytosol] + 0.006457 Two linked disacharide tetrapeptide murein units (uncrosslinked, middle of chain) [extracellular] + 0.006538 Two disacharide linked murein units, tetrapeptide corsslinked tetrapeptide (A2pm->D-ala) (middle of chain) [extracellular] + 0.000807 Three disacharide linked murein units (tetrapeptide crosslinked tetrapeptide (A2pm->D-ala) & tetrapeptide corsslinked tetrapeptide (A2pm->D-ala)) (middle of chain) [extracellular]
